SLC45A2 (Homo sapiens): relations recorded in Comparative Toxicogenomics Database
This database curates links between chemicals and genes. Its gene-to-gene pairs are inferred by rule, often only because both genes are linked to the same chemical, so the cited papers may not show a direct effect.

SLC45A2 is affected by CGP 52608 [PMID 28238834]; FR900359 [PMID 37730182]; Resveratrol [PMID 17460731, 23557933]; aflatoxin B1 [PMID 27153756]; aristolochic acid A [PMID 33212167]; benzo[a]pyrene [PMID 32234424]; calcitriol [PMID 21592394]; clothianidin [PMID 31626844]; colforsin daropate hydrochloride [PMID 17460731]; cyclosporin A [PMID 27989131]; disodium selenite [PMID 18175754]; propanal [PMID 26079696]; sodium arsenite [PMID 29301061]; sunitinib [PMID 31533062]; testosterone [PMID 21592394]; xylitol [PMID 32275922].
SLC45A2 is in a complex with RORA.